Benzo[a]pyrene-9,10-oxide (cpd10546) in ModelSEED biochemistry

formula C20H12O, charge 0, mass 268.0; SMILES C1=CC2OC2c2c1cc1ccc3cccc4ccc2c1c34; InChIKey GOEJUYABKOTLJA-UHFFFAOYSA-N

Synonyms: Benzo[a]pyrene-9,10-epoxide

KEGG C14849

Formed in:
- NADPH + O2 + H+ + Benzpyrene => H2O + NADP + Benzo[a]pyrene-9,10-oxide (rxn04882, EC 1.14.14.1)
- 9-Hydroxybenzo[a]pyrene => Benzo[a]pyrene-9,10-oxide (rxn04889)